1-Arachidonoylglycerol (cpd09674) in ModelSEED biochemistry

formula C23H38O4, charge 0, mass 378.0; SMILES CCCCC/C=C\C/C=C\C/C=C\C/C=C\CCCC(=O)OCC(O)CO; InChIKey DCPCOKIYJYGMDN-DOFZRALJSA-N

Synonyms: 1-(5Z,8Z,11Z,14Z-eicosatetraenoyl)-glycerol; 1-Arachidonoyl-sn-glycerol; 1-Arachidonyl monoglyceride; 2,3-dihydroxypropyl (5Z,8Z,11Z,14Z)-icosa-5,8,11,14-tetraenoate; 5,8,11,14-eicosatetraenoic acid 2,3-dihydroxypropyl ester; Glyceryl arachidonate; Glyceryl monoarachidonate

KEGG C13857; ChEBI 75612

Formed in:
- Glycerol + 1-octadecanoyl-2-(5Z,8Z,11Z,14Z-eicosatetraenoyl)-sn-glycero-3-phosphocholine <=> 1-Arachidonoylglycerol + 1-18:0-lysoPC (rxn51317)
Consumed in:
- Oleoyl-CoA + 1-Arachidonoylglycerol <=> CoA + 1-(5Z,8Z,11Z,14Z-eicosatetraenoyl)-2-(9Z-octadecenoyl)-glycerol (rxn50765)
- H2O + 1-Arachidonoylglycerol => H+ + Glycerol + Arachidonate (rxn51972)